Organism: Homo sapiens

Regulation collected from pathway and interaction resources:
- MYC (Myc proto-oncogene protein) activates [this gene product] [SPIKE; PMID 17093053]
- Small molecules without a cited paper, each acts on [this gene product]: 5978 [CancerDrugsDB]
- Binding partners, no direction known: COL1A1 [DOMINO, SPIKE; PMID 19013156]; COL2A1 [DOMINO, SPIKE; PMID 19013156]; COL4A1 [DOMINO, SPIKE; PMID 19013156]

Intercellular roles and location: ecm, extracellular, intracellular, secreted

Target: COCH
Identifier: O43405
Protein name: Cochlin